MNXR117980: reaction in the MetaNetX namespace

Reaction: malonyl-CoA + a reduced two electron carrier + a heptodecanoyl-[acp] = 2 CO2 + octadec-1-ene + CoA + a soluble [acyl-carrier protein] + Acceptor
Not balanced or not checked.
Compounds:
- malonyl-CoA (MNXM1106093; chebi:57384), C24H33N7O19P3S, charge -5, SMILES CC(C)(COP(=O)([O-])OP(=O)([O-])OC[C@H]1O[C@@H](N2C=NC3=C2N=CN=C3N)[C@H](O)[C@@H]1OP(=O)([O-])[O-])[C@@H](O)C(=O)NCCC(=O)NCCSC(=O)CC(=O)[O-]
- a reduced two electron carrier (MNXM36; metacycM:Donor-H2), H4*, charge 0, SMILES [H][*]([H])([H])[H]
- a heptodecanoyl-[acp] (MNXM97695; metacycM:Heptadecanoyl-ACPs), C31H57N3O9PS*2, charge -1, SMILES [*]N[C@@H](COP(=O)([O-])OCC(C)(C)[C@@H](O)C(=O)NCCC(=O)NCCSC(=O)CCCCCCCCCCCCCCCC)C([*])=O
- CO2 (MNXM13; chebi:16526), CO2, charge 0, SMILES O=C=O
- octadec-1-ene (MNXM65286; chebi:30824), C18H36, charge 0, SMILES C=CCCCCCCCCCCCCCCCC
- CoA (MNXM727276; chebi:57287), C21H32N7O16P3S, charge -4, SMILES CC(C)(COP(=O)([O-])OP(=O)([O-])OC[C@H]1O[C@@H](N2C=NC3=C2N=CN=C3N)[C@H](O)[C@@H]1OP(=O)([O-])[O-])[C@@H](O)C(=O)NCCC(=O)NCCS
- a soluble [acyl-carrier protein] (MNXM740695; metacycM:ACP), C14H25N3O8PS*2, charge -1, SMILES [*]N[C@@H](COP(=O)([O-])OCC(C)(C)[C@@H](O)C(=O)NCCC(=O)NCCS)C([*])=O
- Acceptor (MNXM8975; keggC:C00028)
EC numbers: 2.3.1

The same reaction in each source database:
- MetaCyc RXN-13259: a heptodecanoyl-[acp] + malonyl-CoA + H+ + a reduced two electron carrier => 1-octadecene + 2 CO2 + a soluble [acyl-carrier protein] + coenzyme A + an oxidized electron carrier
